A transcriptomics model of estrogen action in the ovine fetal hypothalamus: evidence for estrogenic effects of ICI 182,780
A transcriptomics model of estrogen action in the ovine fetal hypothalamus: evidence for estrogenic effects of ICI 182,780. Maria Belen Rabaglino, et al. Physiol Rep. 2018 Sep;6(18):e13871. PMC6139289, F3

Subnetworks obtained after testing the “estrogen signaling pathway” network (KEGG pathway: map04915) in differentially expressed genes in fetal hypothalami after 48 h of treatment with (A) 500 μg/kg/day of 17β‐estradiol (n = 4); (B) 5 mg/kg/day of ICI 182,780 (n = 5); and (C) 5 μg/kg/day of ICI 182,780 (n = 4); compared to controls (n = 6). T‐score refers to the t‐statistics obtained after applying individual t‐test to each gene comparing both conditions (treatments vs. control).

Automatic matches of the figure's words to Homo sapiens gene names (unchecked): SOS1, NRAS, ATF4, PRKACA, EGFR
